Schematic of the nigrostriatal pathway in relation to the basic circuitry of the basal ganglia
α6β2* and α4β2* Nicotinic Acetylcholine Receptors As Drug Targets for Parkinson's Disease. Maryka Quik, et al. Pharmacol Rev. 2011 Dec;63(4):938-966. PMC3186078, F3

Schematic of the nigrostriatal pathway in relation to the basic circuitry of the basal ganglia. Dopaminergic neurons of the SN pars compacta and corticostriatal glutamatergic neurons converge on the medium spiny neurons of the striatum. These are the principal output neurons of the “direct” (D) or “indirect” (I) pathways. The direct pathway (heavy shaded lines) projects directly to the entopeduncular nucleus (EPN; internal segment of the globus pallidus in primates) or the SN pars reticulata (SNr), and thence to the thalamus or brain stem, respectively. The indirect pathway (heavy dashed shaded lines) makes synaptic connections in the globus pallidus (GP; external segment of the globus pallidus in primates) and subthalamic nucleus (STN) en route to the EPN and SNr. Some additional connections are shown as dotted lines. See for details.

Candidate Homo sapiens genes, from OCR of the figure and alias matching: PPT1, EEF1A2, FGFR3, EPN1, CLINT1, EPN2, EPN3
